Text mining of the figure suggests these Homo sapiens genes: ADCY1, IGF1R, ERBB3, ERBB4, MAP2K4, GLI3, BTRC, ADCY9, IRS1, CCND1, ARNT2, RARA, MAPT, BCL2, VEGFA, CA12, CCNE1, TP53, AR, CDC25A, PTTG1, UBE2C, CHEK1, CCNA2, SOCS1, GTSE1, CCNB1, PLK1, BUB1, EGFR, HIF1A, E2F1

Caption: TP53 mutation status-specific network of potential candidate driver genes shown based on their known and predicted functional interactions. (A) Network for wild-type TP53 breast cancer profiles. (B) Network for mutant TP53 breast cancer profiles. Significant association of gene means significant non-zero regression coefficient of a gene in a significantly differentially enriched KEGG pathway. Gene upregulation means its class-specific upward biased expression pattern, inferred by the rank-sum statistic of the modified Kolmogorov–Smirnov test. Relevant biological processes represented by these genes are also highlighted in background.
Paper: Potential tumorigenic programs associated with TP53 mutation status reveal role of VEGF pathway. H Joshi, et al. Br J Cancer. 2012 Nov 6;107(10):1722-1728. PMC3493873, Figure 1
Pathway figure: TP53 mutation status-specific network of potential candidate driver genes shown based on their known and predicted functional interactions
